Automatic matches of the figure's words to Homo sapiens gene names (unchecked): HMGB1, IL25, TSLP

Caption: Sooner and later. The immediate response to immunological insult (in the form of injury, allergens or other toxic products) that causes epithelial cell stress and death, is the release of damage-associated molecular patterns (DAMPs), such as adenosine triphosphate (ATP), dsDNA, high-mobility group box 1 (HMGB1) and f-actin. Concurrently with, or consequent to DAMP release, the alarmin cytokines interleukin (IL)-1α, IL-33, IL-25 and thymic stromal lymphopoietin (TSLP) are induced. Both DAMPs and alarmins result in activation of dendritic cells (DCs) and group 2 innate lymphoid cells (ILC2). The responses occurring soon after immune stimulus are coloured green. ILC2 produce the type 2 cytokines interleukin (IL)-4, IL-5 and IL-13, resulting in subsequent expansion of effector cell populations such as eosinophils and goblet cells which can occur at both early (green arrows) and late (blue arrows) phases. ILC2-derived IL-13 also induces maturation and migration of DCs to the draining lymph node, where DCs present antigen to naive T cells. Although ILC2 express major histocompatibility complex (MHC) class II, it is unknown whether they present antigen directly to T cells in vivo. Through the combined efforts of ILC2 and DC, antigen-specific T helper type 2 (Th2) cells differentiate, and produce type 2 cytokines, further stimulating, recruiting and activating type 2 effector cells, as well as IL-2, activating and expanding ILC2 cells (blue arrows). Regulatory T cells (Tregs) produce immunosuppressive cytokines such as IL-10 and transforming growth factor (TGF)-β, suppressing T cells and DC responses (blue solid line), and may also suppress ILC2 responses (blue dashed line). Helminths and their products are known to suppress through at least five key mechanisms (indicated in numbered red circles): (1) secretion of apyrases, enzymes which can degrade the inflammatory DAMP ATP to non-inflammatory adenosine monophosphate (AMP) ,; (2) secreted products which inhibit the release of IL-33 ; (3) a range of products suppress DC maturation to Toll-like receptor (TLR) signals –; (4) secretions induce Tregs through the transforming growth factor (TGF)-β pathway ; and (5) secreted enzymes degrade eotaxin, a chemokine required for eosinophil attraction .
Paper: Helminths in the hygiene hypothesis: sooner or later?. R M Maizels, et al. Clin Exp Immunol. 2014 Jul;177(1):38-46. PMC4089153, F1
Pathway figure: Sooner and later
